Reaction catalysed:
- L-glutamate + 2-oxoglutarate + O2 = (3R)-3-hydroxy-L-glutamate + succinate + CO2
Rhea reactions: L-glutamate + 2-oxoglutarate + O2 = (3R)-3-hydroxy-L-glutamate + succinate + CO2 (RHEA:65752)
Cofactors recorded on its proteins: Fe(2+) (1)
Pathways recorded on its proteins:
- Secondary metabolite biosynthesis (1)

Swiss-Prot proteins (1 in 1 organisms):
- Amanita muscaria (strain Koide BX008): iboH (A0A0C2SRU5)

This is EC 1.14.11.76, L-glutamate 3(R)-hydroxylase.
Class: Oxidoreductases (EC 1.-.-.-) > Acting on paired donors, with incorporation or reduction of molecular oxygen. The oxygen incorporated need not be derived from O2 (EC 1.14.-.-) > With 2-oxoglutarate as one donor, and incorporation of one atom each of oxygen into both donors (EC 1.14.11.-)
Comments:
- Requires Fe(2+) and L-ascorbate.
- The enzyme, characterized from the basidiomycete mushroom Amanita muscaria, participates in the biosynthesis of the psychoactive compounds ibotenate and muscimol.
